HDAC5: pathway-derived functional interactions
Reactome functional interaction network. Organism: Homo sapiens.

HDAC5 inhibits (-) and is acted on by [activation, inhibition] ATF2, EGR1, MAF1, PPARG, TP53.
HDAC5 is acted on by [activation] GRK2.
HDAC5 is functionally linked, without direction, to [same complex, shared input] ANKRA2, BCL6, BCOR, GATA1, GATA2, GNB1, GNG2, NCOR1, NCOR2, RBPJ, RFXANK, SNW1, TBL1X, TBL1XR1, YWHAB, YWHAE.
HDAC5 is functionally linked, without direction, to [same complex] NR2E1.
HDAC5 is functionally linked, without direction, to [same reaction] CHD3, CHD4, HDAC1, HDAC2, JUN, MBD3, MECOM, MTA1, MTA2, MTA3, RBBP4, RBBP7, SALL4, SNAI1, SNAI2.
HDAC5 is functionally linked, without direction, to [shared input] NOTCH1.